betanin
Homo sapiens, Comparative Toxicogenomics Database, MeSH C020228

Betanin results in decreased expression of protein:
- AKT1, MTOR, RPS6 (PMID 37401526)

Effects on cell and tissue processes:
- betanin results in increased apoptotic process, in Bone and Bones, Cell Line, Tumor (PMID 37401526)
- betanin results in decreased cellular metabolic process, in Bone and Bones, Cell Line, Tumor (PMID 37401526)
- betanin results in increased DNA catabolic process, endonucleolytic, in Bone and Bones, Cell Line, Tumor (PMID 37401526)
- betanin affects reactive oxygen species metabolic process, in Bone and Bones, Cell Line, Tumor, Intracellular Space (PMID 37401526)
- [betanin affects reactive oxygen species metabolic process] which results in increased abundance of Reactive Oxygen Species, in Bone and Bones, Cell Line, Tumor, Intracellular Space (PMID 37401526)
- betanin affects regulation of mitochondrial membrane potential, in Bone and Bones, Cell Line, Tumor, Mitochondria (PMID 37401526)
- betanin results in decreased wound healing, spreading of cells, in Bone and Bones, Cell Line, Tumor (PMID 37401526)
